Pathway figure: Non-Coding RNA as Biomarkers and Their Role in the Pathogenesis of Gastric Cancer—A Narrative Review
Paper: Non-Coding RNA as Biomarkers and Their Role in the Pathogenesis of Gastric Cancer—A Narrative Review. Estera Bakinowska, et al. Int J Mol Sci. 2024 May;25(10). PMC11121563, F4
Candidate Homo sapiens genes, from OCR of the figure and alias matching: LINC01226, STIP1, SNHG11, BCL9

Caption: The involvement of selected long non-coding RNAs (lncRNAs) in regulating the activity of the Wnt/β-catenin signalling pathway
